Ortholog: hypothetical chaperone protein
KEGG ortholog K04046
Symbol: yegD

[Genes in model organisms]
* Escherichia coli K-12 MG1655: yegD
* Pseudomonas aeruginosa PAO1: PA4873
